Equation: 2,4,6-trichlorophenol + FADH2 + O2 = 2-chloro-6-hydroxy-1,4-benzoquinone + FAD + 2 chloride + 3 H(+)
Left side:
- 2,4,6-trichlorophenol [2,4,6-trichlorophenolate]: CHEBI:140426; formula C6H2Cl3O, charge -1; SMILES [O-]c1c(Cl)cc(Cl)cc1Cl
- FADH2 [FADH2(2−)]: CHEBI:58307; formula C27H33N9O15P2, charge -2; SMILES Cc1cc2c(cc1C)N(C[C@H](O)[C@H](O)[C@H](O)COP(=O)([O-])OP(=O)([O-])OC[C@H]1O[C@@H](n3cnc4c(N)ncnc43)[C@H](O)[C@@H]1O)c1[nH]c(=O)[nH]c(=O)c1N2
- O2 [dioxygen]: CHEBI:15379; formula O2, charge 0; SMILES O=O
Right side:
- 2-chloro-6-hydroxy-1,4-benzoquinone [2-chloro-6-hydroxy-1,4-benzoquinone(1−)]: CHEBI:147300; formula C6H2ClO3, charge -1; SMILES O=C1C=C([O-])C(=O)C(Cl)=C1
- FAD [FAD(3−)]: CHEBI:57692; formula C27H30N9O15P2, charge -3; SMILES Cc1cc2nc3c(=O)[n-]c(=O)nc-3n(C[C@H](O)[C@H](O)[C@H](O)COP(=O)([O-])OP(=O)([O-])OC[C@H]3O[C@@H](n4cnc5c(N)ncnc54)[C@H](O)[C@@H]3O)c2cc1C
- 2 x chloride: CHEBI:17996; formula Cl, charge -1; SMILES [Cl-]
- 3 x H(+) [hydron]: CHEBI:15378; formula H, charge 1; SMILES [H+]
Reaction SMILES (left to right): [O-]C1=C(Cl)C=C(Cl)C=C1Cl.CC1=CC2=C(C=C1C)N(C[C@H](O)[C@H](O)[C@H](O)COP(=O)([O-])OP(=O)([O-])OC[C@H]1O[C@@H](N3C=NC4=C3N=CN=C4N)[C@H](O)[C@@H]1O)C1=C(N2)C(=O)NC(=O)N1.O=O>>O=C1C=C([O-])C(=O)C(Cl)=C1.CC1=CC2=C(C=C1C)N(C[C@H](O)[C@H](O)[C@H](O)COP(=O)([O-])OP(=O)([O-])OC[C@H]1O[C@@H](N3C=NC4=C3N=CN=C4N)[C@H](O)[C@@H]1O)C1=NC(=O)[N-]C(=O)C1=N2.[Cl-].[Cl-].[H+].[H+].[H+]
Status: approved, chemically balanced.

Enzymes curated in Swiss-Prot (1 proteins, 1 organisms):
- Cupriavidus pinatubonensis (strain JMP 134 / LMG 1197) (Cupriavidus necator (strain JMP 134)): tcpA (Q471I2; physiological direction left-to-right; experimental; PMID:14662756, PMID:22949829)

Literature: PMID:12057943, PMID:14662756, PMID:22949829

Enzyme classification: EC 1.14.14.173, 2,4,6-trichlorophenol monooxygenase
Comment: Multi-step reaction: RHEA:63412 and RHEA:73235
Rhea entry RHEA:73231.
